# TMED5
Organism: Homo sapiens
Identifier: Q9Y3A6
Protein name: Transmembrane emp24 domain-containing protein 5

Regulation collected from pathway and interaction resources:
1. WNT7B (Protein Wnt-7b) acts on TMED5 [CellTalkDB; PMID 30394198]
2. E2F4 (Transcription factor E2F4) regulates transcription of TMED5 [HTRIdb; PMID 17531812]

Intercellular roles and location: intracellular, receptor, transmembrane, transmembrane predicted